3,6-Dimethylsalicylyl-CoA biosynthesis, malonyl-CoA => 6-methylsalicylate => 3,6-dimethylsalicylyl-CoA
KEGG module M00829
Class: Pathway modules > Biosynthesis of terpenoids and polyketides > Enediyne biosynthesis

Reaction steps
Step 1: Malonyl-CoA => 6-Methylsalicylate. Acetyl-CoA + 3 Malonyl-CoA + NADPH + H+ <=> 6-Methylsalicylate + 4 CoA + 3 CO2 + NADP+ + H2O (R07253, EC 2.3.1.165); catalysed by 6-methylsalicylic acid synthase (ATX, chlB1, K15320).
Step 2: 6-Methylsalicylate => 6-Methylsalicylyl-CoA. ATP + 6-Methylsalicylate + CoA <=> AMP + Diphosphate + 6-Methylsalicylyl-CoA (R11370, EC 6.2.1.-); catalysed by CoA ligase (mdpB2, K21191).
Step 3: 6-Methylsalicylyl-CoA => 3,6-Dimethylsalicylyl-CoA. S-Adenosyl-L-methionine + 6-Methylsalicylyl-CoA <=> S-Adenosyl-L-homocysteine + 3,6-Dimethylsalicylyl-CoA (R11371, EC 2.1.1.-); catalysed by methyltransferase (mdpB1, K21192).

Required orthologs, block by block
Step 1: 6-methylsalicylic acid synthase (ATX, chlB1, K15320)
Step 2: CoA ligase (mdpB2, K21191)
Step 3: methyltransferase (mdpB1, K21192)

Logical definition
K15320 K21191 K21192

Pathways
* Biosynthesis of enediyne antibiotics (map01059)
* Metabolic pathways (map01100)
* Biosynthesis of secondary metabolites (map01110)
